Organism: Pseudomonas aeruginosa PAO1
Source: PAMDB

Proteins
Periplasmic nitrate reductase (napA, PA1174)

Metabolites
Phosphate; Water; NADP; NADPH; Oxidized glutathione; Adenosine monophosphate; Hydrogen Ion; Adenosine triphosphate; Hydrogen selenide; Selenite; Glutathione; Hydroxide

Pathway: Selenium metabolism